RCHY1: innate immunity interactions
Curated in InnateDB. Organism: Homo sapiens.

- AIG1 physically associates with RCHY1 (physical association). coimmunoprecipitation, epithelial cell, embryonic kidney cell line, PMID 21988832
- ARF4 physically associates with RCHY1 (physical association). pull down, epithelial cell, embryonic kidney cell line, PMID 21988832
- C19orf80 physically associates with RCHY1 (physical association). coimmunoprecipitation, epithelial cell, embryonic kidney cell line, PMID 21988832
- HRG physically associates with RCHY1 (physical association). coimmunoprecipitation, epithelial cell, embryonic kidney cell line, PMID 21988832
- NKD2 physically associates with RCHY1 (physical association). coimmunoprecipitation, epithelial cell, embryonic kidney cell line, PMID 21988832
- NLK physically associates with RCHY1 (physical association). coimmunoprecipitation, epithelial cell, embryonic kidney cell line, PMID 21988832
- NLK physically associates with RCHY1 (physical association). pull down, epithelial cell, embryonic kidney cell line, PMID 21988832